Methomyl: biotransformation pathway (enviPath, EAWAG-SOIL)

The route of degradation of methomyl in soil under aerobic laboratory conditions has been adequately addressed. Data from radiolabelled studies carried out on four different soils at 20 C and one soil at 10 C resulted in the minor metabolite methomyl oxime (Z-methyl N-hydroxyethanimidothioate, INX1177) being identified at up to 2.5% AR. Methomyl and its extractable breakdown products were readily mineralised to carbon dioxide. At study termination, in 20 C experiments carbon dioxide represented 75%AR at 92 days, 51and 61%AR at 30 days and 51%AR at 21 days. In these experiments and at these times unextracted residues accounted for 14%AR, 32 and 25%AR and 31%AR respectively. It should be noted that in the 92 day experiment, unextracted residues had declined from a peak of 24%AR at days 21-30 indicating further mineralisation of unextracted residues might be expected had the 21 day and 30 day studies been of longer duration.